Organism: Escherichia coli K-12 MG1655
Source: sRNATarBase 3

Activated targets (1):
- yigL, phosphosugar phosphatase YigL: mRNA target, target positions -96..-76, 96..116; sRNA positions 168..187

Repressed targets (5):
- rpoS, RNA polymerase sigma factor RpoS: mRNA target
- ptsG, glucose-specific PTS enzyme IIBC component: mRNA target, target positions -28..4, 73..108; sRNA positions 157..187
- manX, mannose-specific PTS enzyme IIAB component: mRNA target, target positions 139..152; sRNA positions 159..172
- manY, mannose-specific PTS enzyme IIC component: mRNA target, target positions -44..-20; sRNA positions 168..177
- manZ, mannose-specific PTS enzyme IID component: mRNA target

Small RNA: sgrS
Regulator gene: ncRNA
